EC 3.4.21.112: site-1 protease (BRENDA) (part 3 of 3)
Reaction: processes precursors containing basic and hydrophobic/aliphatic residues at P4 and P2, respectively, with a relatively relaxed acceptance of amino acids at P1 and P3

Protein in Mammalia: studied in [Cheng 1999]
Natural substrates and products in Mammalia: functions to control lipid biosynthesis and uptake in animal cells [Cheng 1999]
Substrates and products in Mammalia: Ac-VFRSLK-4-methyl-coumaryl-7-amide + H2O -> ? [Cheng 1999]; Ac-VFRSLK-4-methylcoumarin 7-amide -> ? [Cheng 1999]; cleaves after lysine or leucine rather than arginine [Cheng 1999]; sterol regulatory element-binding protein + H2O -> ? (SREBP) [Cheng 1999]
Inhibitors (-) in Mammalia: 1,10-phenanthroline (partial inhibition at very high concentrations) [Cheng 1999]; Ca2+ (inhibition above 3 mM) [Cheng 1999]; dithiothreitol (partial inhibition at very high concentrations) [Cheng 1999]; EDTA (partial inhibition at very high concentrations) [Cheng 1999]; EGTA (partial inhibition at very high concentrations) [Cheng 1999]; Pefabloc SC (at high concentrations) [Cheng 1999]
KM in Mammalia: 0.1 mM for Ac-VFRSLK-4-methyl-coumaryl-7-amide (pH 8, 37°C) [Cheng 1999]
Post-translational modification in Mammalia: proteolytic modification (enzyme undergoes autocatalytic processing, generating an active form S1P-B, which is further cleaved after residue 186 to generate S1P-C) [Cheng 1999]
pH optimum in Mammalia: 7-8 [Cheng 1999]
Cloning in Mammalia: truncated from lacking the COOH-terminal membrane anchor, expressed in CHO cells [Cheng 1999]
Names used in Mammalia: S1P [Cheng 1999]

Protein in Mus musculus: studied in [Seidah 2004, Patra 2007, Patra 2018, Kluender 2015]; strain Col2CreERT [Patra 2011]
Function in Mus musculus: malfunction (postnatal ablation of site-1 protease results in chondrodysplasia and rapid growth plate disruption due to intracellular Col II entrapment concomitant with loss of chondrocyte hypertrophy. S1P ablation at E10.5 results in a complete loss of endochondral bone formation along with the presence of an enhanced cortical bone formation) [Patra 2011]; physiological function (site-1 protease has fundamental roles in the preservation of postnatal growth plate through chondrocyte differentiation and Col II deposition and functions to couple growth plate maturation to trabecular bone development in growing mice) [Patra 2011]; physiological function (S1P ablation in the osterix lineage results in osteochondrodysplasia and variable degrees of early postnatal scoliosis. Embryonically, Runx2 and osterix expression are normal, but S1P ablation results in a delay in vascular invasion and endochondral bone development. Mice appear normal when born, but by day 7 display pronounced dwarfism with fragile bones that exhibit significantly reduced mineral density, mineral apposition rate, bone formation rate and reduced osteoblasts. Mice suffer from a drastic reduction in bone marrow mesenchymal progenitors and a drastic reduction in hematopoietic lineage-negative, endothelial-negative, CD105+ skeletal stem cells. Bone marrow mesenchymal progenitors are unable to differentiate into osteoblasts in vitro, with no effect on adipogenic differentiation) [Patra 2018]
Source tissue in Mus musculus: hepatocyte [Seidah 2004]; liver [Seidah 2004]; chondrocyte (S1P is abundantly expressed in the chondrocytes in the developing wild-type forelimb at all stages) [Patra 2007]; chondrocyte [Patra 2011]; fibroblast [Kluender 2015]
Variants in Mus musculus: complete silencing of SKI-1/SP1 results in an embryonic lethal phenotype, elimination of about 70-90% of SKI-1/SP1 protein expression in liver results in a drop of ca. 50% in the level of circulating cholesterol and triglycerides, cholesterol and fatty acid biosynthesis in hepatocytes declines by 75%, low density lipoprotein receptor mRNA declines by 50% [Seidah 2004]; cartilage-specific S1P knockout mice, exhibit chondrodysplasia and a complete lack of endochondral ossification even though Runx2 expression, Indian hedgehog signaling, and osteoblastogenesis is intact. Substantial increase in chondrocyte apoptosis. Collagen network is disorganized and collagen becomes entrapped in chondrocytes. Endoplasmic reticulum in chondrocytes is engorged and fragmented in a manner characteristic of severe endoplasmic reticulum stress [Patra 2007]
Application in Mus musculus: medicine (S1P plays an integral role in skeletal development. S1P activity is necessary for a specialized endoplasmic reticulum stress response required by chondrocytes for the genesis of normal cartilage and thus endochondral ossification) [Patra 2007]; medicine (in fibroblasts of mucolipidosis type II mice and Niemann-Pick type C patients characterized by aberrant cholesterol accumulation, the proteolytic cleavage of the alpha/beta-subunit precursor of N -acetylglucosamine-1-phosphotransferase is not impaired) [Kluender 2015]
Names used in Mus musculus: SKI-1/S1P [Seidah 2004]; S1P [Patra 2007, Patra 2011, Patra 2018]; membrane-bound transcription factor protease, site-1 [Patra 2011]

Protein in Bacillus subtilis: studied in [Ellermeier 2006, Heinrich 2006]
Substrates and products in Bacillus subtilis: RsiW + H2O -> ? (PrsW is both necessary and sufficient for site-1 cleavage of the anti-sigmaW factor RsiW. Site-2 cleavage depends on the prior action of PrsW) [Ellermeier 2006]; RsiW + H2O -> ? (site-1 proteolysis of RsiW. Is converted to a C-terminally truncated form that remains membrane bound) [Heinrich 2006]
Localisation in Bacillus subtilis: membrane [Ellermeier 2006]; membrane (YpdC contains five transmembrane segments and two larger extracytoplasmic loops) [Heinrich 2006]
Variants in Bacillus subtilis: E75A/E76A (is catalytically inactive and traps RsiW in a complex in which the anti-sigma factor is protected from undergoing proteolysis) [Ellermeier 2006]; E95K (missense mutant with a a dominant (gain-of-function) mutation. Exhibits heightened resistance to the SdpC toxin in cells lacking the SdpI immunity protein. Is locked in a state that causes constitutive activation of sigmaW) [Ellermeier 2006]; H175A (is catalytically inactive and traps RsiW in a complex in which the anti-sigma factor is protected from undergoing proteolysis) [Ellermeier 2006]; prsW insertion/deletion mutant prsW::erm exacerbates the growth defect of an sdpI mutant [Ellermeier 2006]; in a ypdC null mutant, induction of sigmaW-controlled genes is abolished and site-1 proteolysis of RsiW is completely blocked. Defect of sigmaW induction is complemented by ectopically integrated ypdC under xylose control in a heterologous Escherichia coli system [Heinrich 2006]
Cloning in Bacillus subtilis: prsW+ and mutant E95K expressed in Escherichia coli. PrsW active-site mutants expressed in Bacillus subtilis [Ellermeier 2006]; expressed in Escherichia coli [Heinrich 2006]
Application in Bacillus subtilis: PrsW is responsible for sensing antimicrobial peptides that damage the cell membrane and other agents that cause cell envelope stress [Ellermeier 2006]
Names used in Bacillus subtilis: protease responsible for activating sigmaW [Ellermeier 2006, Heinrich 2006]; PrsW [Ellermeier 2006, Heinrich 2006]; YPDC [Heinrich 2006]

Protein in Drosophila melanogaster: studied in [Matthews 2009, Amarneh 2009]
Substrates and products in Drosophila melanogaster: sterol regulatory element-binding protein + H2O -> ? (S1P cleaves in the luminal loop of the membrane-bound SREBP precursor, cutting it in two. The NH2- and COOH-terminal domains remain membrane bound owing to their single membrane-spanning helices) [Matthews 2009]; sterol regulatory element-binding protein + H2O -> ? (mutating the crucial Arg at position 486 to Ala blocks cleavage by dS1P) [Amarneh 2009]
Inhibitors (-) in Drosophila melanogaster: ethanolamine (supresses cleavage by dS1P) [Amarneh 2009]; palmitate (supresses cleavage by dS1P) [Amarneh 2009]
Source tissue in Drosophila melanogaster: larva [Matthews 2009, Amarneh 2009]
Names used in Drosophila melanogaster: S1P [Matthews 2009]; site-1 protease [Matthews 2009, Amarneh 2009]; dS1P [Amarneh 2009]

Protein in Arabidopsis thaliana: studied in [Seidah 2004, Sun 2015]
Natural substrates and products in Arabidopsis thaliana: membrane-associated transcription factor bZIP28 + H2O -> ? (endoplasmic reticulum stress-induced activation, the RRIL573 site, but not the RVLM373 site, on the lumen-facing domain of bZIP28 is critical for the biological function of bZIP28 under endoplasmic reticulum stress condition) [Sun 2015]
Substrates and products in Arabidopsis thaliana: membrane-associated transcription factor bZIP28 + H2O -> ? [Sun 2015]
Function in Arabidopsis thaliana: physiological function (the Arabidopsis membrane-associated transcription factor, bZIP28, is the functional equivalent of mammalian ATF6, which relocates from the endoplasmic reticulum to the Golgi where it is proteolytically processed by the enzyme and released from the membrane to the nucleus to mediate the unfolded protein response to either promote cell survival or programmed cell death depending on different developmental context or stress severity. The canonical site-1 protease cleavage site plays a pivotal role in activation and function of bZIP28 during unfolded protein response in plants) [Sun 2015]
Localisation in Arabidopsis thaliana: endoplasmic reticulum [Sun 2015]
Names used in Arabidopsis thaliana: SKI-1/S1P [Seidah 2004]; S1P [Sun 2015]

Protein in Oryza sativa: studied in [Seidah 2004]
Names used in Oryza sativa: SKI-1/S1P [Seidah 2004]

Protein in Bacillus subtilis PY79: studied in [Ellermeier 2006]
Substrates and products in Bacillus subtilis PY79: RsiW + H2O -> ? (PrsW is both necessary and sufficient for site-1 cleavage of the anti-sigmaW factor RsiW. Site-2 cleavage depends on the prior action of PrsW) [Ellermeier 2006]

References:
[Cheng 1999] Cheng, D.; Espenshade, P.J.; Slaughter, C.A.; Jaen, J.C.; Brown, M.S.; Goldstein, J.L. Secreted site-1 protease cleaves peptides corresponding to luminal loop of sterol regulatory element-binding proteins (1999), J. Biol. Chem., 274, 22805-22812.
[Seidah 2004] Seidah, N.G.; Chretien, M. Proprotein convertase SKI-1/SIP (2004), Handbook of Proteolytic Enzymes (Barrett, A. J. , Rawlings, N. D. , Woessner, J. F. , Eds. ) Academic Press, 2, 1845-1847.
[Ellermeier 2006] Ellermeier, C.D.; Losick, R. Evidence for a novel protease governing regulated intramembrane proteolysis and resistance to antimicrobial peptides in Bacillus subtilis (2006), Genes Dev., 20, 1911-1922.
[Patra 2007] Patra, D.; Xing, X.; Davies, S.; Bryan, J.; Franz, C.; Hunziker, E.B.; Sandell, L.J. Site-1 protease is essential for endochondral bone formation in mice (2007), J. Cell Biol., 179, 687-700.
[Heinrich 2006] Heinrich, J.; Wiegert, T. YpdC determines site-1 degradation in regulated intramembrane proteolysis of the RsiW anti-sigma factor of Bacillus subtilis (2006), Mol. Microbiol., 62, 566-579.
[Matthews 2009] Matthews, K.; Kunte, A.; Tambe-Ebot, E.; Rawson, R. Alternative processing of sterol regulatory element binding protein during larval development in Drosophila melanogaster (2009), Genetics, 181, 119-128.
[Amarneh 2009] Amarneh, B.; Matthews, K.A.; Rawson, R.B. Activation of sterol regulatory element-binding protein by the caspase Drice in Drosophila larvae (2009), J. Biol. Chem., 284, 9674-9682.
[Patra 2011] Patra, D.; DeLassus, E.; Hayashi, S.; Sandell, L.J. Site-1 protease is essential to growth plate maintenance and is a critical regulator of chondrocyte hypertrophic differentiation in postnatal mice (2011), J. Biol. Chem., 286, 29227-29240.
[Sun 2015] Sun, L.; Zhang, S.S.; Lu, S.J.; Liu, J.X. Site-1 protease cleavage site is important for the ER stress-induced activation of membrane-associated transcription factor bZIP28 in Arabidopsis (2015), Sci. China Life Sci., 58, 270-275.
[Patra 2018] Patra, D.; DeLassus, E.; Mueller, J.; Abou-Ezzi, G.; Sandell, L.J. Site-1 protease regulates skeletal stem cell population and osteogenic differentiation in mice (2018), Biol. Open, 7, bio032094 .
[Kluender 2015] Kluender, S.; Heeren, J.; Markmann, S.; Santer, R.; Braulke, T.; Pohl, S. Site-1 protease-activated formation of lysosomal targeting motifs is independent of the lipogenic transcription control (2015), J. Lipid Res., 56, 1625-1632 .